Caption: Contribution of glucose- and glycogen-derived lactate to support different phases of neuronal activation. (A) Early phase. Activation of glutamatergic afferents leads to synaptic release of glutamate, AMPA receptor (AMPAR) activation, and generation of an excitatory postsynaptic potential (EPSP) caused by Na+ entry within the postsynaptic spine (1). Depolarization propagates to the dendrite and causes opening of voltage-sensitive Na+ channels, leading to further Na+ entry. Reestablishment of ion gradients is accomplished by the Na+/K+ ATPase (2), which creates considerable energy expenditure. As a consequence, oxidative phosphorylation is activated (3) and mitochondrial nicotinamide adenine dinucleotide (NADH) levels first decrease (). Then, enhanced tricarboxylic acid (TCA) cycle activity will ensue (4) to supply NADH for oxidative phosphorylation and support ATP production. As pyruvate utilization in the TCA cycle increases and its cytoplasmic levels decrease, the conditions become favorable for both enhanced glucose and lactate use. Surprisingly, activation of AMPA receptors and coupled Na+ entry lead to a reduction in glucose uptake and utilization in neurons (5), thus further favoring lactate utilization as preferential oxidative substrate (6). This would cause a transient drop in extracellular lactate levels as measured in vivo. (B) Late phase. Glutamate released in the synaptic cleft is taken up by astrocytes to be recycled via the specific glutamate transporters GLAST and GLT1 (1). A large Na+ influx caused by glutamate uptake takes place and activates the Na+/K+ ATPase (2), glucose transport (3) and (4) glucose utilization in astrocytes. The enhancement of aerobic glycolysis in astrocytes first causes a large increase in cytosolic NADH that normalizes with the conversion of pyruvate into lactate and its release via monocarboxylate transporters expressed on astrocytes (mainly MCT1 and 4) (5). Such a lactate release following glutamatergic activation corresponds to the increase in extracellular lactate levels measured in vivo. Lactate produced by astrocytes during this later phase of activation not only replenishes the extracellular pool but also could help sustain neuronal energy needs as activation persists. Metabolic events occurring in the early and late phases described above constitute the so-called astrocyte–neuron lactate shuttle and its importance grows with the degree of glutamatergic activation. Such a view is supported by a series of experiments conducted in vivo. (C) Intense and prolonged stimulation. On strong and long-lasting stimulation that occurs in certain conditions, glucose utilization becomes very important, in part due to intense glutamate reuptake in astrocytes, that extracellular glucose levels are insufficient to sustain such uptake (1). In such a situation, glycogen present in the astrocyte is mobilized to provide the necessary glycosyl units (2) as previously demonstrated in vivo. Glycolysis is the predominant pathway (3) and lactate is produced (4) to maintain the high glycolytic rate. Resynthesis of glycogen will cause additional glucose uptake that might contribute to create a mismatch between glucose utilization and oxygen consumption, a phenomenon known as ‘uncoupling.' Taken from .
Paper: Sweet sixteen for ANLS. Luc Pellerin, et al. J Cereb Blood Flow Metab. 2012 Jul;32(7):1152-1166. PMC3390819, F6
Pathway figure: Contribution of glucose- and glycogen-derived lactate to support different phases of neuronal activation
